EC 5.4.1.4: D-galactarolactone isomerase

Reaction catalysed:
- D-galactaro-1,5-lactone = D-galactaro-1,4-lactone
Comments:
- The enzyme, characterized from the bacterium Agrobacterium fabrum strain C58, belongs to the amidohydrolase superfamily.
- It participates in the degradation of D-galacturonate.
Class: Isomerases (EC 5.-.-.-) > Intramolecular transferases (EC 5.4.-.-) > Transferring acyl groups (EC 5.4.1.-)
Rhea reactions: D-galactaro-1,5-lactone = D-galactaro-1,4-lactone (RHEA:45580)
Pathways recorded on its proteins:
- Carbohydrate acid metabolism; D-galacturonate degradation via prokaryotic oxidative pathway (1)

Swiss-Prot proteins (1 in 1 organisms):
- Agrobacterium fabrum (strain C58 / ATCC 33970) (Agrobacterium tumefaciens (strain C58)): Atu3138 (A9CEQ7)
